MNXR154622: Glucuronidation of AM1c in hepatocytes

Reaction: UDP (MNXM1102128) + AM1c-glucuronide (cyclosporine) (MNXM744612) = UDP-alpha-D-glucuronate (MNXM1104890) + cyclosporin A metabolite M18 (MNXM744611)
Mass and charge balanced.
Compounds:
- UDP (MNXM1102128; chebi:58223), C9H11N2O12P2, charge -3, SMILES O=C1C=CN([C@@H]2O[C@H](COP(=O)([O-])OP(=O)([O-])[O-])[C@@H](O)[C@H]2O)C(=O)N1
- AM1c-glucuronide (cyclosporine) (MNXM744612; biggM:am1cglc), C68H119N11O19, charge 0, SMILES CCC1NC(=O)C(C2OC(CCOC3OC(C(=O)O)C(O)C(O)C3O)CC2C)N(C)C(=O)C(C(C)C)N(C)C(=O)C(CC(C)C)N(C)C(=O)C(CC(C)C)N(C)C(=O)C(C)NC(=O)C(C)NC(=O)C(CC(C)C)N(C)C(=O)C(C(C)C)NC(=O)C(CC(C)C)N(C)C(=O)CN(C)C1=O
- UDP-alpha-D-glucuronate (MNXM1104890; chebi:58052), C15H19N2O18P2, charge -3, SMILES O=C1C=CN([C@@H]2O[C@H](COP(=O)([O-])OP(=O)([O-])O[C@H]3O[C@H](C(=O)[O-])[C@@H](O)[C@H](O)[C@H]3O)[C@@H](O)[C@H]2O)C(=O)N1
- cyclosporin A metabolite M18 (MNXM744611; chebi:140175), C62H111N11O13, charge 0, SMILES CC[C@@H]1NC(=O)[C@H]([C@@H]2OC(CCO)C[C@H]2C)N(C)C(=O)[C@H](C(C)C)N(C)C(=O)[C@H](CC(C)C)N(C)C(=O)[C@H](CC(C)C)N(C)C(=O)[C@@H](C)NC(=O)[C@H](C)NC(=O)[C@H](CC(C)C)N(C)C(=O)[C@H](C(C)C)NC(=O)[C@H](CC(C)C)N(C)C(=O)CN(C)C1=O

The same reaction in each source database:
- BiGG AM1CGLChr (Glucuronidation of AM1c in hepatocytes): H+ + UDP C9H11N2O12P2 + AM1c-glucuronide (cyclosporine) = UDP-D-glucuronate + AM1c (cyclosporine)
- VMH AM1CGLChr: UDP-D-glucuronate + AM1c (cyclosporine) => h + UDP + AM1c-glucuronide (cyclosporine)
